Glucosamine-6-phosphate deaminase (nagB, b0678, UniProt P0A759); also called GlcN6P deaminase, GNPDA, Glucosamine-6-phosphate isomerase

Organism: Escherichia coli K-12 MG1655
EC: 3.5.99.6
General function: Involved in carbohydrate metabolic process
Specific function: Catalyzes the reversible isomerization-deamination of glucosamine 6-phosphate (GlcN6P) to form fructose 6-phosphate (Fru6P) and ammonium ion

Pathways:
Amino sugar and nucleotide sugar metabolism I (PW000886); Amino sugar and nucleotide sugar metabolism II (PW000887); Amino sugar and nucleotide sugar metabolism III (PW000895); N-acetylneuraminate and N-acetylmannosamine and N-acetylglucosamine degradation (PW002030)

Reactions:
D-glucosamine 6-phosphate + Water => Ammonium + D-tagatofuranose 6-phosphate

Metabolites:
Ammonia; Ammonium; D-tagatofuranose 6-phosphate; Fructose 6-phosphate; Glucosamine 6-phosphate; Water

Gene Ontology:
Function: catalytic activity; glucosamine-6-phosphate deaminase activity; intramolecular oxidoreductase activity; intramolecular oxidoreductase activity, interconverting aldoses and ketoses; isomerase activity
Process: alcohol metabolic process; amino sugar metabolic process; carbohydrate metabolic process; glucosamine metabolic process; metabolic process; monosaccharide metabolic process; N-acetylglucosamine metabolic process; primary metabolic process; small molecule metabolic process

References:
PMID 8240271, PMID 1734962, PMID 9278503, PMID 12051945, PMID 16738553, PMID 10378272, PMID 11513596, PMID 8747459, PMID 8905232, PMID 2190615, PMID 3284790, PMID 11752775